Data on one enzyme class from the literature (BRENDA)

Natural substrates and products:
- 8-O-methyldihydrosterigmatocystin + [reduced NADPH-hemoprotein reductase] + O2 -> aflatoxin B2 + methanol + CO2 + [oxidized NADPH-hemoprotein reductase] + H2O; Aspergillus parasiticus, Aspergillus parasiticus SRRC 143, Aspergillus flavus, Aspergillus parasiticus SRRC 163, Aspergillus flavus SRRC 141, Aspergillus parasiticus SU-1 [Yu 1998, Bhatnagar 1991, Udwary 2002]
- 8-O-methylsterigmatocystin + [reduced NADPH-hemoprotein reductase] + O2 -> aflatoxin B1 + 2 NADP+ + methanol + [oxidized NADPH-hemoprotein reductase] + H2O + CO2; Aspergillus parasiticus, Aspergillus parasiticus SRRC 143, Aspergillus parasiticus SU-1 [Yu 1998, Udwary 2002]
- 8-O-methylsterigmatocystin + [reduced NADPH-hemoprotein reductase] + O2 -> aflatoxin B1 + 2 NADP+ + methanol + [oxidized NADPH-hemoprotein reductase] + H2O + CO2 (preferred substrate); Aspergillus flavus, Aspergillus parasiticus, Aspergillus parasiticus SRRC 163, Aspergillus flavus SRRC 141 [Bhatnagar 1991]

KM:
- 0.0012 mM for 8-O-methylsterigmatocystin (in 50 mM phosphate buffer, pH 7.5, at 29°C); Aspergillus parasiticus [Bhatnagar 1991]
- 0.0134 mM for 8-O-methyldihydrosterigmatocystin (in 50 mM phosphate buffer, pH 7.5, at 29°C); Aspergillus parasiticus [Bhatnagar 1991]

Specific activity:
- 0.23 µmol/min/mg (enzyme from supernatant, using 8-O-methylsterigmatocystin as substrate, at pH 7.5 and 29°C); Aspergillus parasiticus [Bhatnagar 1991]
- 34.11 µmol/min/mg (after 148.3fold purification, using 8-O-methylsterigmatocystin as substrate, at pH 7.5 and 29°C); Aspergillus parasiticus [Bhatnagar 1991]

Function:
- metabolism (the enzyme is involved in the biosynthesis of aflatoxins B1, G1, B2, and G2); Aspergillus parasiticus [Yu 1998]

Localisation:
- membrane; Aspergillus parasiticus [Udwary 2002]

Source tissue:
- mycelium; Aspergillus parasiticus [Yu 1998]

Variants:
- A143S (the mutation affects enzymatic activity (approximately 50% of the enzyme activity which converts O-methylsterigmatocystin to aflatoxin B1 is lost)); Aspergillus parasiticus [Yu 1998]
- H400L (the mutation results in a loss of the monooxygenase activity); Aspergillus parasiticus [Yu 1998]
- I528Y (the mutation does not affect enzymatic activity); Aspergillus parasiticus [Yu 1998]

Subunits:
- x * 60000, SDS-PAGE; Aspergillus parasiticus [Udwary 2002]

Molecular weight:
- 60000 Da (x * 60000, SDS-PAGE); Aspergillus parasiticus [Udwary 2002]

pH optimum:
- 7.5; Aspergillus flavus, Aspergillus parasiticus [Bhatnagar 1991]

Temperature optimum:
- 25-30 °C; Aspergillus flavus, Aspergillus parasiticus [Bhatnagar 1991]

Cloning:
- expressed in Saccharomyces cerevisiae strain InvSc1; Aspergillus parasiticus [Yu 1998]
- expressed in Saccharomyces cerevisiae strain INVSc2; Aspergillus parasiticus [Udwary 2002]

Purification:
- ammonium sulfate precipitation, QMA anion exchange column chromatography, and Bio-Gel P-200 gel filtration; Aspergillus flavus, Aspergillus parasiticus [Bhatnagar 1991]

Enzyme: EC 1.14.14.117: aflatoxin B synthase.
Synonyms: aflQ, EC 1.14.13.175, ordA
BRENDA pathways: aflatoxin biosynthesis
MetaCyc pathways: aflatoxins B1 and G1 biosynthesis; aflatoxins B2 and G2 biosynthesis
Protein:
- Aspergillus flavus, Aspergillus flavus SRRC 141, Aspergillus parasiticus, Aspergillus parasiticus SRRC 163, Aspergillus flavus PFCC 101, Aspergillus flavus PFCC 116, Aspergillus flavus PFCC 137, Aspergillus flavus PFCC 176, Aspergillus flavus PFCC 209, Aspergillus flavus PFCC 247, Aspergillus flavus PFCC 267, Aspergillus flavus PFCC 309, Aspergillus parasiticus NRRL 2999, Aspergillus parasiticus PFCC 14 [Bhatnagar 1991, Jamali 2013]
- ATCC 56775; Aspergillus parasiticus, Aspergillus parasiticus SU-1 [Udwary 2002]
- aflQ (O13345); Aspergillus parasiticus, Aspergillus parasiticus SRRC 143 [Yu 1998]
Names used:
- aflQ; Aspergillus flavus, Aspergillus parasiticus [Jamali 2013]
- ordA; Aspergillus parasiticus, Aspergillus flavus [Yu 1998, Udwary 2002, Jamali 2013]

References:
[Yu 1998] Yu, J.; Chang, P.K.; Ehrlich, K.C.; Cary, J.W.; Montalbano, B.; Dyer, J.M.; Bhatnagar, D.; Cleveland, T.E. Characterization of the critical amino acids of an Aspergillus parasiticus cytochrome P-450 monooxygenase encoded by ordA that is involved in the biosynthesis of aflatoxins B1, G1, B2, and G2 (1998), Appl. Environ. Microbiol., 64, 4834-4841.
[Bhatnagar 1991] Bhatnagar, D. Enzymological evidence for separate pathways for aflatoxin B1 and B2 biosynthesis (1991), Biochemistry, 30, 4343-4350.
[Udwary 2002] Udwary, D.W.; Casillas, L.K.; Townsend, C.A. Synthesis of 11-hydroxyl O-methylsterigmatocystin and the role of a cytochrome P-450 in the final step of aflatoxin biosynthesis (2002), J. Am. Chem. Soc., 124, 5294-5303.
[Jamali 2013] Jamali, M.; Karimipour, M.; Shams-Ghahfarokhi, M.; Amani, A.; Razzaghi-Abyaneh, M. Expression of aflatoxin genes aflO (omtB) and aflQ (ordA) differentiates levels of aflatoxin production by Aspergillus flavus strains from soils of pistachio orchards (2013), Res. Microbiol., 164, 293-299.